Pathway: Antibiotic biosynthesis
Organism: Streptomyces platensis

Class: Antibiotic biosynthesis

Member: 3-amino-4-hydroxybenzoate 2-monooxygenase PtmB3, gene PtmB3, UniProt D8L2V9, EC 1.14.13.249
  3-amino-4-hydroxybenzoate + NADPH + O2 + H(+) = 3-amino-2,4-dihydroxybenzoate + NADP(+) + H2O [RHEA:68992] PMID:21825154
  Cofactors: FAD
  Function: Part of a gene cluster involved in the biosynthesis of thioplatensimycin (thioPTM) and platensimycin (PTM), potent and selective inhibitors of bacterial and mammalian fatty acid synthases (PubMed:21825154, PubMed:29915173). Catalyzes the hydroxylation of 3-amino-4-hydroxybenzoate (3,4-AHBA) to 3-amino-2,4-dihydroxybenzoate (3,2,4-ADHBA) (Probable).
  Evidence for the pathway: curator inference (PMID:21825154, PMID:29915173)
Member: 3-amino-4-hydroxybenzoate 2-monooxygenase PtnB3, gene PtnB3, UniProt E2CYT2, EC 1.14.13.249
  3-amino-4-hydroxybenzoate + NADPH + O2 + H(+) = 3-amino-2,4-dihydroxybenzoate + NADP(+) + H2O [RHEA:68992] PMID:21825154
  Cofactors: FAD
  Evidence for the pathway: curator inference (PMID:21825154, PMID:29915173)
